Irx3 (MGI:MGI:1197522)
Organism: Mus musculus
Type: Gene Ontology causal activity model

Annotated activities:
- Irx3 acts causally upstream of or within kidney development [sequence orthology: GO_REF:0000008]
- Irx3 acts causally upstream of or within mesoderm development [genetic interaction: PMID 11124112]
- Irx3 acts causally upstream of or within negative regulation of neuron differentiation [direct assay: PMID 10830170]
- Irx3 acts causally upstream of or within positive regulation of neuron differentiation [direct assay: PMID 10830170]
Other statements:
- Irx3 (located in axon (part of future spinal cord)) [direct assay: PMID 19666821]
- Irx3 (located in cytoplasm (part of mesenchymal stem cell)) [direct assay: PMID 16100003]
- Irx3 (located in cytoplasm (part of somatic stem cell)) [direct assay: PMID 16100003]
- Irx3 (located in nucleus (part of mesenchymal stem cell)) [direct assay: PMID 16100003]
- Irx3 (located in nucleus (part of somatic stem cell)) [direct assay: PMID 16100003]